SMAD3-SMAD4-FOXO3 complex

Organism: Homo sapiens

Subunits
Forkhead box protein O3 (FOXO3, UniProt O43524). Transcriptional activator which triggers apoptosis in the absence of survival factors, including neuronal cell death upon oxidative stress. Recognizes and binds to the DNA sequence 5'-[AG]TAAA[TC]A-3'. Participates in post-transcriptional regulation of MYC: following phosphorylation by MAPKAPK5, promotes induction of miR-34b and miR-34c expression, 2 post-transcriptional regulators of MYC that bind to the 3'UTR of MYC transcript and prevent its translation.
Mothers against decapentaplegic homolog 3 (SMAD3, UniProt P84022). Receptor-regulated SMAD (R-SMAD) that is an intracellular signal transducer and transcriptional modulator activated by TGF-beta (transforming growth factor) and activin type 1 receptor kinases. Binds the TRE element in the promoter region of many genes that are regulated by TGF-beta and, on formation of the SMAD3/SMAD4 complex, activates transcription. Also can form a SMAD3/SMAD4/JUN/FOS complex at the AP-1/SMAD site to regulate TGF-beta-mediated transcription. Has an inhibitory effect on wound healing probably by modulating both growth and migration of primary keratinocytes and by altering the TGF-mediated chemotaxis of monocytes. This effect on wound healing appears to be hormone-sensitive. Regulator of chondrogenesis and osteogenesis and inhibits early healing of bone fractures. Positively regulates PDPK1 kinase activity by stimulating its dissociation from the 14-3-3 protein YWHAQ which acts as a negative regulator.
Mothers against decapentaplegic homolog 4 (SMAD4, UniProt Q13485). In muscle physiology, plays a central role in the balance between atrophy and hypertrophy. When recruited by MSTN, promotes atrophy response via phosphorylated SMAD2/4. MSTN decrease causes SMAD4 release and subsequent recruitment by the BMP pathway to promote hypertrophy via phosphorylated SMAD1/5/8. Acts synergistically with SMAD1 and YY1 in bone morphogenetic protein (BMP)-mediated cardiac-specific gene expression. Binds to SMAD binding elements (SBEs) (5'-GTCT/AGAC-3') within BMP response element (BMPRE) of cardiac activating regions (By similarity). Common SMAD (co-SMAD) is the coactivator and mediator of signal transduction by TGF-beta (transforming growth factor). Component of the heterotrimeric SMAD2/SMAD3-SMAD4 complex that forms in the nucleus and is required for the TGF-mediated signaling. Promotes binding of the SMAD2/SMAD4/FAST-1 complex to DNA and provides an activation function required for SMAD1 or SMAD2 to stimulate transcription. Component of the multimeric SMAD3/SMAD4/JUN/FOS complex which forms at the AP1 promoter site; required for synergistic transcriptional activity in response to TGF-beta. May act as a tumor suppressor. Positively regulates PDPK1 kinase activity by stimulating its dissociation from the 14-3-3 protein YWHAQ which acts as a negative regulator.